Regulon: PAS_chr1-1_0332 regulon
Species: Komagataella phaffii GS115
Database: YEASTRACT+
Systematic name: PAS_chr1-1_0332
Product: Pheromone-regulated multispanning membrane protein involved in membrane fusion during mating
Targets: 838 genes: 0 with DNA binding evidence, 838 with expression evidence, 0 with both
Sign: positive means that the factor raises the gene's expression

Microarray analysis - TF Over-expression vs WT (indirect evidence; PMID 29280481). Strain CBS7435. Condition: Overnight precultures used to inoculate 600 mL triplicate batch cultures (OD₆₀₀ = 0.25) grown at 28 °C under controlled aeration (0.7 L/min), agitation (500–1200 rpm) to maintain 30% dissolved oxygen, and pH regulation with 25% ammonia in glucose derepressed conditions (60 h). Transcription factor overexpression. Genes positively regulated (333):
PAS_chr1-3_0011, PAS_chr1-3_0013, PAS_chr1-3_0014, PAS_chr1-3_0023, PAS_chr1-3_0079, PAS_chr1-3_0099, PAS_chr1-3_0130, PAS_chr1-3_0153, PAS_chr1-3_0165, PAS_chr1-3_0227, PAS_chr1-3_0229, PAS_chr1-3_0240, PAS_chr1-3_0246, PAS_chr1-3_0251, PAS_chr1-3_0273, PAS_chr1-3_0285, PAS_chr1-1_0002, PAS_chr1-1_0003, PAS_chr1-1_0467, PAS_chr1-1_0033, PAS_chr1-1_0037, PAS_chr1-1_0082, PAS_chr1-1_0473, PAS_chr1-1_0097, PAS_chr1-1_0131,
PAS_chr1-1_0139, PAS_chr1-1_0161, PAS_chr1-1_0162, PAS_chr1-1_0163, PAS_chr1-1_0200, PAS_chr1-1_0202, PAS_chr1-1_0255, PAS_chr1-1_0261, PAS_chr1-1_0273, PAS_chr1-1_0280, PAS_chr1-1_0293, PAS_chr1-1_0299, PAS_chr1-1_0319, PAS_chr1-1_0320, PAS_chr1-1_0328, PAS_chr1-1_0354, PAS_chr1-1_0355, PAS_chr1-1_0356, PAS_chr1-1_0357, PAS_chr1-1_0500, PAS_chr1-1_0377, PAS_chr1-1_0393, PAS_chr1-1_0394, PAS_chr1-1_0417, PAS_chr1-1_0431,
PAS_chr1-4_0016, PAS_chr1-4_0042, PAS_chr1-4_0045, PAS_chr1-4_0081, PAS_chr1-4_0093, PAS_chr1-4_0096, PAS_chr1-4_0109, PAS_chr1-4_0112, PAS_chr1-4_0146, PAS_chr1-4_0167, PAS_chr1-4_0179, PAS_chr1-4_0181, PAS_chr1-4_0193, PAS_chr1-4_0194, PAS_chr1-4_0201, PAS_chr1-4_0202, PAS_chr1-4_0203, PAS_chr1-4_0213, PAS_chr1-4_0216, PAS_chr1-4_0241, PAS_chr1-4_0260, PAS_chr1-4_0699, PAS_chr1-4_0286, PAS_chr1-4_0301, PAS_chr1-4_0303,
PAS_chr1-4_0304, PAS_chr1-4_0314, PAS_chr1-4_0319, PAS_chr1-4_0327, PAS_chr1-4_0674, PAS_chr1-4_0389, PAS_chr1-4_0395, PAS_chr1-4_0419, PAS_chr1-4_0440, PAS_chr1-4_0449, PAS_chr1-4_0451, PAS_chr1-4_0459, PAS_chr1-4_0482, PAS_chr1-4_0497, PAS_chr1-4_0499, PAS_chr1-4_0516, PAS_chr1-4_0517, PAS_chr1-4_0526, PAS_chr1-4_0531, PAS_chr1-4_0538, PAS_chr1-4_0547, PAS_chr1-4_0553, PAS_chr1-4_0561, PAS_chr1-4_0570, PAS_chr1-4_0587,
PAS_chr1-4_0610, PAS_c121_0009, PAS_FragB_0005, PAS_FragB_0039, PAS_FragB_0064, PAS_chr2-1_0016, PAS_chr2-1_0032, PAS_chr2-1_0037, PAS_chr2-1_0062, PAS_chr2-1_0081, PAS_chr2-1_0088, PAS_chr2-1_0092, PAS_chr2-1_0094, PAS_chr2-1_0102, PAS_chr2-1_0103, PAS_chr2-1_0186, PAS_chr2-1_0189, PAS_chr2-1_0212, PAS_chr2-1_0256, PAS_chr2-1_0272, PAS_chr2-1_0276, PAS_chr2-1_0307, PAS_chr2-1_0331, PAS_chr2-1_0367, PAS_chr2-1_0368,
PAS_chr2-1_0409, PAS_chr2-1_0434, PAS_chr2-1_0439, PAS_chr2-1_0445, PAS_chr2-1_0489, PAS_chr2-1_0512, PAS_chr2-1_0513, PAS_chr2-1_0539, PAS_chr2-1_0545, PAS_chr2-1_0563, PAS_chr2-1_0622, PAS_chr2-1_0626, PAS_chr2-1_0638, PAS_chr2-1_0640, PAS_chr2-1_0642, PAS_chr2-1_0643, PAS_chr2-1_0647, PAS_chr2-1_0658, PAS_chr2-1_0693, PAS_chr2-1_0700, PAS_chr2-1_0704, PAS_chr2-1_0721, PAS_chr2-1_0733, PAS_chr2-1_0736, PAS_chr2-1_0748,
PAS_chr2-1_0754, PAS_chr2-1_0784, PAS_chr2-2_0393, PAS_chr2-2_0342, PAS_chr2-2_0339, PAS_chr2-2_0338, PAS_chr2-2_0329, PAS_chr2-2_0324, PAS_chr2-2_0305, PAS_chr2-2_0277, PAS_chr2-2_0276, PAS_chr2-2_0485, PAS_chr2-2_0271, PAS_chr2-2_0261, PAS_chr2-2_0259, PAS_chr2-2_0220, PAS_chr2-2_0207, PAS_chr2-2_0205, PAS_chr2-2_0194, PAS_chr2-2_0186, PAS_chr2-2_0161, PAS_chr2-2_0156, PAS_chr2-2_0147, PAS_chr2-2_0125, PAS_chr2-2_0117,
PAS_chr2-2_0097, PAS_chr2-2_0065, PAS_chr2-2_0064, PAS_chr2-2_0053, PAS_chr2-2_0043, PAS_chr3_0005, PAS_chr3_0015, PAS_chr3_0029, PAS_chr3_0040, PAS_chr3_0045, PAS_chr3_0055, PAS_chr3_1150, PAS_chr3_0076, PAS_chr3_0087, PAS_chr3_0092, PAS_chr3_0099, PAS_chr3_0165, PAS_chr3_0167, PAS_chr3_0168, PAS_chr3_0189, PAS_chr3_0193, PAS_chr3_0216, PAS_chr3_0225, PAS_chr3_0233, PAS_chr3_0250,
PAS_chr3_0256, PAS_chr3_0259, PAS_chr3_0260, PAS_chr3_0261, PAS_chr3_0263, PAS_chr3_0288, PAS_chr3_0321, PAS_chr3_0322, PAS_chr3_0331, PAS_chr3_0335, PAS_chr3_0372, PAS_chr3_0374, PAS_chr3_0389, PAS_chr3_0405, PAS_chr3_0434, PAS_chr3_0455, PAS_chr3_0479, PAS_chr3_0480, PAS_chr3_0482, PAS_chr3_0484, PAS_chr3_0485, PAS_chr3_0505, PAS_chr3_0578, PAS_chr3_0648, PAS_chr3_1206,
PAS_chr3_0659, PAS_chr3_0709, PAS_chr3_0727, PAS_chr3_0752, PAS_chr3_0803, PAS_chr3_0806, PAS_chr3_0816, PAS_chr3_0823, PAS_chr3_0832, PAS_chr3_0834, PAS_chr3_0836, PAS_chr3_0837, PAS_chr3_0841, PAS_chr3_0870, PAS_chr3_0876, PAS_chr3_0904, PAS_chr3_0914, PAS_chr3_0931, PAS_chr3_0937, PAS_chr3_0939, PAS_chr3_1245, PAS_chr3_1001, PAS_chr3_1009, PAS_chr3_1011, PAS_chr3_1012,
PAS_chr3_1014, PAS_chr3_1016, PAS_chr3_1020, PAS_chr3_1023, PAS_chr3_1029, PAS_chr3_1045, PAS_chr3_1071, PAS_chr3_1073, PAS_chr3_1250, PAS_chr3_1078, PAS_chr3_1254, PAS_chr3_1259, PAS_c131_0020, PAS_chr4_0005, PAS_chr4_0008, PAS_chr4_0034, PAS_chr4_0041, PAS_chr4_0047, PAS_chr4_0050, PAS_chr4_0089, PAS_chr4_0091, PAS_chr4_0109, PAS_chr4_0112, PAS_chr4_0113, PAS_chr4_0115,
PAS_chr4_0138, PAS_chr4_0152, PAS_chr4_0155, PAS_chr4_0176, PAS_chr4_0922, PAS_chr4_0203, PAS_chr4_0248, PAS_chr4_0253, PAS_chr4_0272, PAS_chr4_0285, PAS_chr4_0286, PAS_chr4_0293, PAS_chr4_0305, PAS_chr4_0313, PAS_chr4_0314, PAS_chr4_0326, PAS_chr4_0335, PAS_chr4_0343, PAS_chr4_0347, PAS_chr4_0952, PAS_chr4_0384, PAS_chr4_0429, PAS_chr4_0465, PAS_chr4_0493, PAS_chr4_0503,
PAS_chr4_0508, PAS_chr4_0528, PAS_chr4_0529, PAS_chr4_0532, PAS_chr4_0533, PAS_chr4_0548, PAS_chr4_0977, PAS_chr4_0571, PAS_chr4_0602, PAS_chr4_0613, PAS_chr4_0617, PAS_chr4_0623, PAS_chr4_0641, PAS_chr4_0660, PAS_chr4_0666, PAS_chr4_0678, PAS_chr4_0679, PAS_chr4_0699, PAS_chr4_0703, PAS_chr4_0724, PAS_chr4_0759, PAS_chr4_0786, PAS_chr4_0993, PAS_chr4_0794, PAS_chr4_0821,
PAS_chr4_0860, PAS_chr4_0891, PAS_FragD_0029, PAS_c034_0007, PAS_c034_0019, PAS_c034_0021, PAS_c034_0034, PAS_c034_0037

Microarray analysis - TF Over-expression vs WT (indirect evidence; PMID 29280481). Strain CBS7435. Condition: Overnight precultures used to inoculate 600 mL triplicate batch cultures (OD₆₀₀ = 0.25) grown at 28 °C under controlled aeration (0.7 L/min), agitation (500–1200 rpm) to maintain 30% dissolved oxygen, and pH regulation with 25% ammonia in glucose derepressed conditions (60 h). Transcription factor overexpression. Genes negatively regulated (505):
PAS_chr1-3_0024, PAS_chr1-3_0028, PAS_chr1-3_0037, PAS_chr1-3_0052, PAS_chr1-3_0055, PAS_chr1-3_0063, PAS_chr1-3_0066, PAS_chr1-3_0072, PAS_chr1-3_0296, PAS_chr1-3_0297, PAS_chr1-3_0094, PAS_chr1-3_0106, PAS_chr1-3_0116, PAS_chr1-3_0119, PAS_chr1-3_0128, PAS_chr1-3_0138, PAS_chr1-3_0144, PAS_chr1-3_0152, PAS_chr1-3_0173, PAS_chr1-3_0175, PAS_chr1-3_0177, PAS_chr1-3_0199, PAS_chr1-3_0204, PAS_chr1-3_0207, PAS_chr1-3_0221,
PAS_chr1-3_0222, PAS_chr1-3_0230, PAS_chr1-3_0306, PAS_chr1-3_0232, PAS_chr1-3_0233, PAS_chr1-3_0239, PAS_chr1-3_0241, PAS_chr1-3_0242, PAS_chr1-1_0005, PAS_chr1-1_0009, PAS_chr1-1_0015, PAS_chr1-1_0019, PAS_chr1-1_0024, PAS_chr1-1_0044, PAS_chr1-1_0051, PAS_chr1-1_0056, PAS_chr1-1_0059, PAS_chr1-1_0064, PAS_chr1-1_0066, PAS_chr1-1_0067, PAS_chr1-1_0077, PAS_chr1-1_0107, PAS_chr1-1_0122, PAS_chr1-1_0127, PAS_chr1-1_0478,
PAS_chr1-1_0135, PAS_chr1-1_0137, PAS_chr1-1_0143, PAS_chr1-1_0146, PAS_chr1-1_0147, PAS_chr1-1_0153, PAS_chr1-1_0154, PAS_chr1-1_0157, PAS_chr1-1_0169, PAS_chr1-1_0480, PAS_chr1-1_0187, PAS_chr1-1_0190, PAS_chr1-1_0191, PAS_chr1-1_0195, PAS_chr1-1_0196, PAS_chr1-1_0254, PAS_chr1-1_0269, PAS_chr1-1_0276, PAS_chr1-1_0279, PAS_chr1-1_0306, PAS_chr1-1_0308, PAS_chr1-1_0310, PAS_chr1-1_0314, PAS_chr1-1_0315, PAS_chr1-1_0366,
PAS_chr1-1_0395, PAS_chr1-1_0408, PAS_chr1-1_0435, PAS_chr1-1_0437, PAS_chr1-1_0456, PAS_chr1-4_0009, PAS_chr1-4_0022, PAS_chr1-4_0028, PAS_chr1-4_0040, PAS_chr1-4_0041, PAS_chr1-4_0049, PAS_chr1-4_0050, PAS_chr1-4_0051, PAS_chr1-4_0052, PAS_chr1-4_0061, PAS_chr1-4_0067, PAS_chr1-4_0068, PAS_chr1-4_0078, PAS_chr1-4_0082, PAS_chr1-4_0087, PAS_chr1-4_0098, PAS_chr1-4_0105, PAS_chr1-4_0113, PAS_chr1-4_0115, PAS_chr1-4_0118,
PAS_chr1-4_0138, PAS_chr1-4_0139, PAS_chr1-4_0144, PAS_chr1-4_0148, PAS_chr1-4_0149, PAS_chr1-4_0163, PAS_chr1-4_0168, PAS_chr1-4_0172, PAS_chr1-4_0186, PAS_chr1-4_0188, PAS_chr1-4_0204, PAS_chr1-4_0210, PAS_chr1-4_0227, PAS_chr1-4_0230, PAS_chr1-4_0233, PAS_chr1-4_0247, PAS_chr1-4_0264, PAS_chr1-4_0268, PAS_chr1-4_0667, PAS_chr1-4_0344, PAS_chr1-4_0346, PAS_chr1-4_0362, PAS_chr1-4_0365, PAS_chr1-4_0375, PAS_chr1-4_0376,
PAS_chr1-4_0380, PAS_chr1-4_0391, PAS_chr1-4_0678, PAS_chr1-4_0404, PAS_chr1-4_0417, PAS_chr1-4_0424, PAS_chr1-4_0428, PAS_chr1-4_0442, PAS_chr1-4_0445, PAS_chr1-4_0452, PAS_chr1-4_0453, PAS_chr1-4_0454, PAS_chr1-4_0457, PAS_chr1-4_0461, PAS_chr1-4_0465, PAS_chr1-4_0467, PAS_chr1-4_0470, PAS_chr1-4_0474, PAS_chr1-4_0478, PAS_chr1-4_0521, PAS_chr1-4_0552, PAS_chr1-4_0563, PAS_chr1-4_0565, PAS_chr1-4_0568, PAS_chr1-4_0569,
PAS_chr1-4_0572, PAS_chr1-4_0576, PAS_chr1-4_0692, PAS_chr1-4_0592, PAS_chr1-4_0598, PAS_chr1-4_0600, PAS_chr1-4_0604, PAS_chr1-4_0606, PAS_chr1-4_0609, PAS_chr1-4_0619, PAS_chr1-4_0627, PAS_chr1-4_0636, PAS_chr1-4_0638, PAS_chr1-4_0646, PAS_chr1-4_0649, PAS_FragB_0011, PAS_FragB_0026, PAS_FragB_0030, PAS_chr2-1_0021, PAS_chr2-1_0022, PAS_chr2-1_0024, PAS_chr2-1_0806, PAS_chr2-1_0025, PAS_chr2-1_0029, PAS_chr2-1_0031,
PAS_chr2-1_0038, PAS_chr2-1_0048, PAS_chr2-1_0050, PAS_chr2-1_0066, PAS_chr2-1_0070, PAS_chr2-1_0085, PAS_chr2-1_0089, PAS_chr2-1_0090, PAS_chr2-1_0808, PAS_chr2-1_0118, PAS_chr2-1_0122, PAS_chr2-1_0123, PAS_chr2-1_0813, PAS_chr2-1_0136, PAS_chr2-1_0173, PAS_chr2-1_0178, PAS_chr2-1_0180, PAS_chr2-1_0185, PAS_chr2-1_0817, PAS_chr2-1_0221, PAS_chr2-1_0222, PAS_chr2-1_0226, PAS_chr2-1_0246, PAS_chr2-1_0287, PAS_chr2-1_0289,
PAS_chr2-1_0302, PAS_chr2-1_0825, PAS_chr2-1_0326, PAS_chr2-1_0333, PAS_chr2-1_0340, PAS_chr2-1_0341, PAS_chr2-1_0349, PAS_chr2-1_0356, PAS_chr2-1_0831, PAS_chr2-1_0366, PAS_chr2-1_0376, PAS_chr2-1_0393, PAS_chr2-1_0399, PAS_chr2-1_0400, PAS_chr2-1_0417, PAS_chr2-1_0418, PAS_chr2-1_0425, PAS_chr2-1_0427, PAS_chr2-1_0443, PAS_chr2-1_0446, PAS_chr2-1_0453, PAS_chr2-1_0469, PAS_chr2-1_0485, PAS_chr2-1_0490, PAS_chr2-1_0503,
PAS_chr2-1_0507, PAS_chr2-1_0508, PAS_chr2-1_0511, PAS_chr2-1_0516, PAS_chr2-1_0858, PAS_chr2-1_0550, PAS_chr2-1_0551, PAS_chr2-1_0553, PAS_chr2-1_0556, PAS_chr2-1_0583, PAS_chr2-1_0594, PAS_chr2-1_0595, PAS_chr2-1_0598, PAS_chr2-1_0599, PAS_chr2-1_0608, PAS_chr2-1_0616, PAS_chr2-1_0628, PAS_chr2-1_0631, PAS_chr2-1_0662, PAS_chr2-1_0672, PAS_chr2-1_0674, PAS_chr2-1_0682, PAS_chr2-1_0707, PAS_chr2-1_0708, PAS_chr2-1_0735,
PAS_chr2-1_0753, PAS_chr2-1_0778, PAS_chr2-1_0787, PAS_chr2-1_0792, PAS_chr2-1_0797, PAS_chr2-2_0441, PAS_chr2-2_0423, PAS_chr2-2_0422, PAS_chr2-2_0497, PAS_chr2-2_0385, PAS_chr2-2_0374, PAS_chr2-2_0367, PAS_chr2-2_0355, PAS_chr2-2_0332, PAS_chr2-2_0323, PAS_chr2-2_0300, PAS_chr2-2_0293, PAS_chr2-2_0289, PAS_chr2-2_0487, PAS_chr2-2_0278, PAS_chr2-2_0484, PAS_chr2-2_0268, PAS_chr2-2_0481, PAS_chr2-2_0247, PAS_chr2-2_0246,
PAS_chr2-2_0233, PAS_chr2-2_0216, PAS_chr2-2_0191, PAS_chr2-2_0178, PAS_chr2-2_0470, PAS_chr2-2_0153, PAS_chr2-2_0143, PAS_chr2-2_0112, PAS_chr2-2_0110, PAS_chr2-2_0107, PAS_chr2-2_0100, PAS_chr2-2_0080, PAS_chr2-2_0068, PAS_chr2-2_0054, PAS_chr2-2_0050, PAS_chr2-2_0048, PAS_chr2-2_0045, PAS_chr2-2_0041, PAS_chr2-2_0033, PAS_chr2-2_0023, PAS_chr2-2_0022, PAS_chr3_0041, PAS_chr3_0051, PAS_chr3_0058, PAS_chr3_0063,
PAS_chr3_0064, PAS_chr3_0073, PAS_chr3_0101, PAS_chr3_0108, PAS_chr3_0111, PAS_chr3_0135, PAS_chr3_0139, PAS_chr3_0143, PAS_chr3_0147, PAS_chr3_0156, PAS_chr3_0162, PAS_chr3_0172, PAS_chr3_0175, PAS_chr3_0177, PAS_chr3_0178, PAS_chr3_0184, PAS_chr3_0197, PAS_chr3_0200, PAS_chr3_0220, PAS_chr3_0222, PAS_chr3_0266, PAS_chr3_0267, PAS_chr3_0271, PAS_chr3_0281, PAS_chr3_0305,
PAS_chr3_0346, PAS_chr3_0361, PAS_chr3_0365, PAS_chr3_0368, PAS_chr3_1186, PAS_chr3_0395, PAS_chr3_0396, PAS_chr3_0440, PAS_chr3_0445, PAS_chr3_0449, PAS_chr3_0452, PAS_chr3_0464, PAS_chr3_0467, PAS_chr3_0469, PAS_chr3_1193, PAS_chr3_0503, PAS_chr3_0518, PAS_chr3_0532, PAS_chr3_0533, PAS_chr3_0534, PAS_chr3_0535, PAS_chr3_0537, PAS_chr3_0548, PAS_chr3_0559, PAS_chr3_0561,
PAS_chr3_0566, PAS_chr3_0569, PAS_chr3_0589, PAS_chr3_0594, PAS_chr3_0610, PAS_chr3_0614, PAS_chr3_0629, PAS_chr3_0636, PAS_chr3_0641, PAS_chr3_0642, PAS_chr3_0652, PAS_chr3_0662, PAS_chr3_0666, PAS_chr3_0669, PAS_chr3_0674, PAS_chr3_0693, PAS_chr3_0697, PAS_chr3_0699, PAS_chr3_0704, PAS_chr3_0713, PAS_chr3_0716, PAS_chr3_0749, PAS_chr3_0755, PAS_chr3_0769, PAS_chr3_0773,
PAS_chr3_0783, PAS_chr3_0788, PAS_chr3_0795, PAS_chr3_0838, PAS_chr3_0851, PAS_chr3_0854, PAS_chr3_1228, PAS_chr3_0859, PAS_chr3_1233, PAS_chr3_0871, PAS_chr3_0887, PAS_chr3_1236, PAS_chr3_0901, PAS_chr3_0902, PAS_chr3_0906, PAS_chr3_0923, PAS_chr3_0928, PAS_chr3_0929, PAS_chr3_0940, PAS_chr3_0950, PAS_chr3_0962, PAS_chr3_0966, PAS_chr3_0969, PAS_chr3_0971, PAS_chr3_0982,
PAS_chr3_0983, PAS_chr3_1022, PAS_chr3_1036, PAS_chr3_1040, PAS_chr3_1042, PAS_chr3_1053, PAS_chr3_1060, PAS_chr3_1089, PAS_chr3_1097, PAS_chr3_1099, PAS_chr3_1116, PAS_chr4_0027, PAS_chr4_0055, PAS_chr4_0083, PAS_chr4_0096, PAS_chr4_0102, PAS_chr4_0116, PAS_chr4_0118, PAS_chr4_0119, PAS_chr4_0173, PAS_chr4_0179, PAS_chr4_0181, PAS_chr4_0186, PAS_chr4_0188, PAS_chr4_0924,
PAS_chr4_0218, PAS_chr4_0219, PAS_chr4_0227, PAS_chr4_0232, PAS_chr4_0238, PAS_chr4_0239, PAS_chr4_0240, PAS_chr4_0242, PAS_chr4_0932, PAS_chr4_0933, PAS_chr4_0254, PAS_chr4_0259, PAS_chr4_0260, PAS_chr4_0262, PAS_chr4_0269, PAS_chr4_0276, PAS_chr4_0277, PAS_chr4_0279, PAS_chr4_0288, PAS_chr4_0943, PAS_chr4_0317, PAS_chr4_0329, PAS_chr4_0339, PAS_chr4_0353, PAS_chr4_0354,
PAS_chr4_0355, PAS_chr4_0361, PAS_chr4_0369, PAS_chr4_0955, PAS_chr4_0383, PAS_chr4_0398, PAS_chr4_0403, PAS_chr4_0431, PAS_chr4_0439, PAS_chr4_0445, PAS_chr4_0457, PAS_chr4_0476, PAS_chr4_0511, PAS_chr4_0970, PAS_chr4_0514, PAS_chr4_0516, PAS_chr4_0519, PAS_chr4_0534, PAS_chr4_0542, PAS_chr4_0546, PAS_chr4_0557, PAS_chr4_0581, PAS_chr4_0598, PAS_chr4_0606, PAS_chr4_0614,
PAS_chr4_0616, PAS_chr4_0626, PAS_chr4_0647, PAS_chr4_0651, PAS_chr4_0654, PAS_chr4_0657, PAS_chr4_0658, PAS_chr4_0980, PAS_chr4_0668, PAS_chr4_0700, PAS_chr4_0714, PAS_chr4_0715, PAS_chr4_0717, PAS_chr4_0723, PAS_chr4_0754, PAS_chr4_0765, PAS_chr4_0774, PAS_chr4_0777, PAS_chr4_0778, PAS_chr4_0779, PAS_chr4_0818, PAS_chr4_0837, PAS_chr4_0873, PAS_chr4_0879, PAS_chr4_0889,
PAS_FragD_0023, PAS_FragD_0021, PAS_FragD_0012, PAS_c034_0016, PAS_c034_0026
